Candidate Homo sapiens genes, from OCR of the figure and alias matching: CXCL5, CXCL1, CXCL11, CXCL9, CXCL6, PF4, CXCL10, CXCL8, PPBP, TH, CXCL12, CXCL2, CXCL3, CXCL14, CXCL13

Caption: The most highly significant gene networks identified in the Ingenuity Pathway analysis of the gene expression data in response to PM10 are shown for small intestine at days 7(A) and 14(B) and colon at days 7(C) and (D). The networks are displayed graphically as nodes (genes/gene products) and edges (the biological relationships between the nodes). The intensity of the node color indicates the degree of up (red) or down (green) regulation in gene expression. Nodes are displayed using shapes that represent the functional class of the gene product. Edges are displayed as a direct interaction (solid line).
Paper: Environmental Particulate Matter Induces Murine Intestinal Inflammatory Responses and Alters the Gut Microbiome. Lisa Kish, et al. PLoS One. 2013;8(4):e62220. PMC3634745, Figure 1
Pathway figure: Environmental Particulate Matter Induces Murine Intestinal Inflammatory Responses and Alters the Gut Microbiome
